# HTLV-1 protease
KEGG ortholog K25054
Symbol: PR
EC: 3.4.23.-

Pathways:
Viral genome structure (map03230)
Human T-cell leukemia virus 1 infection (map05166)

Functional classification:
KEGG Orthology (KO) > Brite Hierarchies > Protein families: metabolism > Peptidases and inhibitors
KEGG Orthology (KO) > Brite Hierarchies > Viral protein families > Viral proteins
Peptidases and inhibitors > Aspartic peptidases > Family A2: retropepsin family
Viral proteins > ssRNA-RT viruses > Human T-cell leukemia virus

References:
Malik KT et al. Molecular cloning and complete nucleotide sequence of an adult T cell leukaemia virus/human T cell leukaemia virus type I (ATLV/HTLV-I) isolate of Caribbean origin: relationship to other members of the ATLV/HTLV-I subgroup. J Gen Virol 69 ( Pt 7):1695-710 (1988) PMID:2899128
